Organism: Escherichia coli K-12 MG1655
Source: RegulonDB 14.5
Location: 3613667-3618989, forward strand
Promoter sequences: the transcription start is the capital letter

Genes in order:
1. nikA (b3476): Ni(2+) ABC transporter periplasmic binding protein
2. nikB (b3477): Ni(2+) ABC transporter membrane subunit NikB
3. nikC (b3478): Ni(2+) ABC transporter membrane subunit NikC
4. nikD (b3479): Ni(2+) ABC transporter ATP binding subunit NikD
5. nikE (b3480): Ni(2+) ABC transporter ATP binding subunit NikE
6. nikR (b3481): DNA-binding transcriptional repressor NikR

Transcription units:
- nikA, nikB, nikC, nikD, nikE, nikR, from promoter nikAp2 (sigma54), start -228 from nikA, sequence agccatcgttaaacagcgtggcggcagcgcctggcaaatcgtcagcgtagacagcacctaTcactcctcgctgtcagtcag. Strong evidence, PMID 10648098, 7934931, 9882686.
- nikA, nikB, nikC, nikD, nikE, nikR; activated by Cra. Weak evidence, PMID 29394395.
- nikA, nikB, nikC, nikD, nikE, nikR, from promoter nikAp1, start -39 from nikA, sequence gactgcccatctattgatccagaacaggtaatcagtatgacgaatacttaaaatcgtcatActtatttccgccatctattt; activated by FNR; repressed by NarL-phosphorylated, NikR. Strong evidence, PMID 10648098, 7934931, 9882686, 16159764.
- nikR, from promoter nikRp, start -51 from nikR, sequence ggtggtgggagagaaattaaccttttcctctgacgccggacgtgtgctacaaaacgcggtAttacccgcattccccgtgcg. Unrated evidence.

Operon: nikABCDER
